hsa-miR-4718
Mus musculus, miRTarBase

Content: experimentally tested microRNA to target interactions; genes are those of the organism named

Weak evidence from HITS-CLIP聽, PMID 24038734 (1):
Atg9a
